Reaction: H(+) [side 1] + 1,2-di-(9Z,12Z-octadecadienoyl)-sn-glycero-3-phosphoethanolamine [side 2] + ADP [side 1] + phosphate [side 1] = 1,2-di-(9Z,12Z-octadecadienoyl)-sn-glycero-3-phosphoethanolamine [side 1] + ATP [side 1] + H2O [side 1]
Mass and charge balanced. Transport between compartments.

The same reaction in each source database:
- ModelSEED: H2O [inside] + ATP [inside] + 1,2-(9Z,12Z-octadecadienoyl)-sn-glycero-3-phosphoethanolamine [inside] = ADP [inside] + Phosphate [inside] + H+ [inside] + 1,2-(9Z,12Z-octadecadienoyl)-sn-glycero-3-phosphoethanolamine [outside]

Names: Mg2+-ATPase; 3.6.3.1-RXN.ce.metaexp.CPD-8294_CPD-8294; ATP phosphohydrolase (phospholipid-flipping); aminophospholipid-transporting ATPase; flippase; phospholipid-translocating ATPase
EC numbers: 3.6.3.1 (Transferred entry: 7.6.2.1)
Source identifiers: ModelSEED rxn18253
MetaNetX MNXR174580
